Pathway figure: Nanomaterial-based DDSs treat OA by targeting macrophages
Paper: Nanomaterial-Based Drug Delivery Systems Targeting Functional Cells for Osteoarthritis Treatment: Mechanisms, Challenges and Future Prospects. Hui Kong, et al. Int J Nanomedicine. 2025;20(NA). PMC12039932, F2
Automatic matches of the figure's words to Homo sapiens gene names (unchecked): MTOR, TLR3, CGAS, TRPV1

Caption: Nanomaterial-based DDSs treat OA by targeting macrophages. Nanomedicines modified with different ligands target macrophages through the corresponding receptors on macrophages to release functional drugs. Different nanomedicines regulate macrophages through different mechanisms. Firstly, nanomedicines reduce circulating cell-free DNA by down-regulating the mTOR signaling pathway. Secondly, nanomedicines inhibit mitochondrial DNA outflow by downre-gulating the cGAS/STING signaling pathway. Thirdly, nanomedicines down-regulate TLR-3, thereby down-regulating the NF-kB signaling pathway. Fourthly, nanomedicines release TRPV1, thereby up-regulating CaMKII. These nanomedicines can ultimately induce M1 macrophages to form M2 macrophages, inhibit apoptosis, ferroptosis and inflammation, promote autophagy and eliminate ROS
